Pafah2, platelet-activating factor acetylhydrolase 2 (Rattus norvegicus)

Lipid-related gene in the LIPID MAPS Proteome Database (LMP013361). Gene ID 313611. UniProt P83006.

Alternate names: platelet-activating factor acetylhydrolase 2, cytoplasmic; SD-PLA2; serine-dependent phospholipase A2; platelet-activating factor acetylhydrolase 2 40kDa; platelet-activating factor acetylhydrolase 2, 40kDa;
Map Location: 5q36
EC Number: 3.1.1.47
Summary: human homolog catalyzes the removal of the acetyl group at the SN-2 position of platelet-activating factor resulting in inactivation [RGD, Feb 2006]
Catalytic Activity: 1-alkyl-2-acetyl-sn-glycero-3-phosphocholine + H(2)O = 1-alkyl-sn-glycero-3-phosphocholine + acetate.
Function: Catalyzes transacetylation of the acetyl group from platelet-activating factor (PAF) to lysoplasmalogen and to sphingosine, producing plasmalogen analogs of PAF and N- acetylsphingosine (C2-ceramide) respectively. Also acts as a PAF- acetylhydrolase in the absence of lipid acceptor molecules
Similarity: Belongs to the serine esterase family
Subcellular Location: Cytoplasm .
Subunit: Monomer
KEGG pathways: Ether lipid metabolism; Metabolic pathways
GO function: 1-alkyl-2-acetylglycerophosphocholine esterase activity (IMP)
GO process: lipid catabolic process (IEA); negative regulation of apoptotic process (IMP)
GO component: cytoplasm (IEA)
Domains: Alpha/Beta hydrolase fold; Platelet-activating factor acetylhydrolase; Platelet-activating factor acetylhydrolase, eucaryote